Toxaphene
Alligator mississippiensis, Comparative Toxicogenomics Database, MeSH D014112

Interactions in context:
- [Toxaphene co-treated with Chlordan] inhibits the reaction [Estradiol binds to ESR1 protein] (PMID 9168004)
- [Toxaphene co-treated with Dieldrin] inhibits the reaction [Estradiol binds to ESR1 protein] (PMID 9168004)
